3,5,6-trichloropyridin-2-ol monooxygenase
Rhea reaction RHEA:63408

Enzyme classification: EC 1.14.14.172, 3,5,6-trichloropyridin-2-ol monooxygenase
Equation: 6-chloropyridine-2,3,5-triol + FADH2 + O2 = 3,6-dihydroxypyridine-2,5-dione + FAD + chloride + H2O + 3 H(+)
Left side:
- 6-chloropyridine-2,3,5-triol: CHEBI:144865; formula C5H4ClNO3, charge 0; SMILES Oc1cc(O)c(Cl)nc1O
- FADH2 [FADH2(2−)]: CHEBI:58307; formula C27H33N9O15P2, charge -2; SMILES Cc1cc2c(cc1C)N(C[C@H](O)[C@H](O)[C@H](O)COP(=O)([O-])OP(=O)([O-])OC[C@H]1O[C@@H](n3cnc4c(N)ncnc43)[C@H](O)[C@@H]1O)c1[nH]c(=O)[nH]c(=O)c1N2
- O2 [dioxygen]: CHEBI:15379; formula O2, charge 0; SMILES O=O
Right side:
- 3,6-dihydroxypyridine-2,5-dione [3,6-dihydroxypyridine-2,5-dione(1−)]: CHEBI:144866; formula C5H2NO4, charge -1; SMILES O=C1C=C(O)C(=O)N=C1[O-]
- FAD [FAD(3−)]: CHEBI:57692; formula C27H30N9O15P2, charge -3; SMILES Cc1cc2nc3c(=O)[n-]c(=O)nc-3n(C[C@H](O)[C@H](O)[C@H](O)COP(=O)([O-])OP(=O)([O-])OC[C@H]3O[C@@H](n4cnc5c(N)ncnc54)[C@H](O)[C@@H]3O)c2cc1C
- chloride: CHEBI:17996; formula Cl, charge -1; SMILES [Cl-]
- H2O [water]: CHEBI:15377; formula H2O, charge 0; SMILES O
- 3 x H(+) [hydron]: CHEBI:15378; formula H, charge 1; SMILES [H+]
Reaction SMILES (left to right): OC1=CC(O)=C(Cl)N=C1O.CC1=CC2=C(C=C1C)N(C[C@H](O)[C@H](O)[C@H](O)COP(=O)([O-])OP(=O)([O-])OC[C@H]1O[C@@H](N3C=NC4=C3N=CN=C4N)[C@H](O)[C@@H]1O)C1=C(N2)C(=O)NC(=O)N1.O=O>>O=C1C=C(O)C(=O)N=C1[O-].CC1=CC2=C(C=C1C)N(C[C@H](O)[C@H](O)[C@H](O)COP(=O)([O-])OP(=O)([O-])OC[C@H]1O[C@@H](N3C=NC4=C3N=CN=C4N)[C@H](O)[C@@H]1O)C1=NC(=O)[N-]C(=O)C1=N2.[Cl-].[H]O[H].[H+].[H+].[H+]
Status: approved, chemically balanced.
Cross-references: MetaCyc RXN-20729

Enzymes curated in Swiss-Prot (1 proteins, 1 organisms):
- Ralstonia sp: tcpA, 3,5,6-trichloropyridin-2-ol monooxygenase (L7VFL7; physiological direction left-to-right; curator inference; PMID:24056464)

Literature: PMID:24056464, PMID:30721044
